Rnf40 (MGI:MGI:2142048)
GO-CAM causal activity model. Organism: Mus musculus.

Annotated activities:
- Rnf40 has protein binding; input Rnf20 [PMID 22252316]